MNXR133541: carbonyl reductase (NADPH)

Reaction: 1-(4-Nitrophenyl)ethanol (MNXM164027) + NADP(+) (MNXM5) = H(+) (MNXM1) + 4-nitroacetophenone (MNXM37657) + NADPH (MNXM738702)
Mass and charge balanced.
Compounds:
- 1-(4-Nitrophenyl)ethanol (MNXM164027; sabiorkM:22961), C8H9NO3, charge 0, SMILES CC(O)C1=CC=C([N+](=O)[O-])C=C1
- NADP(+) (MNXM5; chebi:58349), C21H25N7O17P3, charge -3, SMILES NC(=O)C1=CC=C[N+]([C@@H]2O[C@H](COP(=O)([O-])OP(=O)([O-])OC[C@H]3O[C@@H](N4C=NC5=C4N=CN=C5N)[C@H](OP(=O)([O-])[O-])[C@@H]3O)[C@@H](O)[C@H]2O)=C1
- H(+) (MNXM1; mnx:PROTON), H, charge 1, SMILES [H+]
- 4-nitroacetophenone (MNXM37657; chebi:28735), C8H7NO3, charge 0, SMILES CC(=O)C1=CC=C([N+](=O)[O-])C=C1
- NADPH (MNXM738702; chebi:57783), C21H26N7O17P3, charge -4, SMILES NC(=O)C1=CN([C@@H]2O[C@H](COP(=O)([O-])OP(=O)([O-])OC[C@H]3O[C@@H](N4C=NC5=C4N=CN=C5N)[C@H](OP(=O)([O-])[O-])[C@@H]3O)[C@@H](O)[C@H]2O)C=CC1
EC numbers: 1.1.1; 1.1.1.184 (carbonyl reductase (NADPH)); 1.1.1.188 (prostaglandin-F synthase); 1.1.1.2 (alcohol dehydrogenase (NADP(+))); 1.1.1.209 (3(or 17)alpha-hydroxysteroid dehydrogenase); 1.1.1.213 (3alpha-hydroxysteroid dehydrogenase (Re-specific)); 1.1.1.50 (3alpha-hydroxysteroid 3-dehydrogenase (Si-specific)); 1.1.1.62 (17beta-estradiol 17-dehydrogenase)

The same reaction in each source database:
- SABIO-RK 7907: H+ + NADPH + 4-Nitroacetophenone = NADP+ + 1-(4-Nitrophenyl)ethanol
